Lesiczka2024 - Genome-scale Metabolic Model Midichloria mitochondrii (BioModels MODEL2404170001): Benzoate degradation
Organism: Candidatus Midichloria mitochondrii
3 reactions and 2 genes.
The model assigns no subsystems; reactions are grouped by the KEGG pathway of their KEGG reaction, so a group may be only a fragment of its pathway.

1. 3-oxoadipate CoA-transferase (3OADPCOAT), EC 2.8.3.6
   3-Oxoadipate + Succinyl-CoA => 3-Oxoadipyl-CoA + Succinate  (cytosol)

2. 3-oxoadipyl-CoA thiolase (3OXCOAT), EC 2.3.1.16, 2.3.1.174
   CoA + 3-Oxoadipyl-CoA => Acetyl-CoA + Succinyl-CoA  (cytosol)
   Genes: Ir9_Mm_01353

3. Acetyl-CoA C-acetyltransferase (ACACT1r), EC 2.3.1.9
   2 Acetyl-CoA <=> Acetoacetyl-CoA + CoA  (cytosol)
   Genes: Ir9_Mm_01352 or Ir9_Mm_01353